p-Xylene (cpd04136) in ModelSEED biochemistry

formula C8H10, charge 0, mass 106.0; SMILES Cc1ccc(C)cc1; InChIKey URLKBWYHVLBVBO-UHFFFAOYSA-N

Synonyms: 1,4-Dimethylbenzene; 1,4-Dimethylbenzol; 1,4-dimethylbenzene; 1,4-xylene; 4-methyltoluene; 4-xylene; para-xylene; PARA-XYLENE

KEGG C06756; MetaCyc CPD-1422; ChEBI 27417; BiGG p_xyl

Formed in:
- p-Xylene [outside] <=> p-Xylene [inside] (rxn12807)
Consumed in:
- NADH + O2 + H+ + p-Xylene => H2O + NAD + 4-Tolylcarbinol (rxn03600, EC 1.14.15.-)
- O2 + p-Xylene + Reduced rubredoxin <=> H2O + 4-Tolylcarbinol + Oxidized rubredoxin (rxn06923, EC 1.14.15.-)
- O2 + 2 H+ + p-Xylene + 2 Reduced-ferredoxins <=> H2O + 4-Tolylcarbinol + 2 Oxidized-ferredoxins (rxn47781)
- O2 + 2 H+ + p-Xylene + 2 reduced [2Fe-2S]-[ferredoxin] <=> H2O + 4-Tolylcarbinol + 2 oxidized [2Fe-2S]-[ferredoxin] (rxn53179)